Relations between molecules in a Homo sapiens pathway from PathBank.
The pairs below are inferred automatically from reactions and complexes. Any citations are for those, not for the pair itself.

Each of AKR1B1, CBR1 catalyses a step that precedes the step catalysed by SPR.
DHFR catalyses a step that precedes the step catalysed by CBR1, SPR.
GCH1 catalyses a step that precedes the step catalysed by PTS [PMID 2500984, 3536512, 7563095, 7663943, 8068008, 8137809 and 3 more].
GCHFR catalyses a step that precedes the step catalysed by PTS [PMID 3536512, 7563095, 7663943, 8068008, 8137809, 8307017 and 1 more].
PTS catalyses a step that precedes the step catalysed by AKR1B1, CBR1; SPR [PMID 1883349, 3536512, 7563095, 8137809, 8307017, 10531334 and 2 more].
SPR catalyses a step that precedes the step catalysed by DHFR [PMID 18511317, 19666465]; QDPR [PMID 7317032, 8304110].
5,6,7,8-tetrahydrobiopterin is consumed under control of DHFR, QDPR.
water is consumed under control of GCH1 [PMID 2500984, 7663943, 8068008]; GCHFR [PMID 7663943, 8068008].
Each of GTP, nucleoside 5'-triphoshate(3-), 2,5-diamino-6-ribosylamino-4(3H)pyrimidinone 5'-triphosphate is consumed under control of GCH1, GCHFR.
7,8-dihydroneopterin is consumed under control of CBR1, SPR.
6-lactoyl-5,6,7,8-tetrahydropterin is consumed under control of SPR [PMID 8304110].
dyspropterin is consumed under control of AKR1B1, CBR1; SPR [PMID 1883349, 10727395, 14729142].
1-hydroxy-2-Oxopropyl tetrahydropterin is consumed under control of SPR.
7,8-dihydroneopterin 3'-triphosphate is consumed under control of PTS.
5,6,7,8-tetrahydrobiopterin is used to produce 7,8-dihydrobiopterin, 7,8-dihydroneopterin.
Each of water, GTP is used to produce formic acid, nucleoside 5'-triphoshate(3-).
7,8-dihydroneopterin is used to produce DNA containing guanine, Sepiapterin.
6-lactoyl-5,6,7,8-tetrahydropterin is used to produce 5,6,7,8-tetrahydrobiopterin [PMID 1883349]; 1-hydroxy-2-Oxopropyl tetrahydropterin, Sepiapterin.
dyspropterin is used to produce 6-lactoyl-5,6,7,8-tetrahydropterin [PMID 1883349, 2511841]; 1-hydroxy-2-Oxopropyl tetrahydropterin.
1-hydroxy-2-Oxopropyl tetrahydropterin is used to produce 6-lactoyl-5,6,7,8-tetrahydropterin.
7,8-dihydroneopterin 3'-triphosphate is used to produce dyspropterin, triphosphoric acid.
nucleoside 5'-triphoshate(3-) is used to produce 2,5-diamino-6-ribosylamino-4(3H)pyrimidinone 5'-triphosphate, formic acid.
AKR1B1 controls production of 6-lactoyl-5,6,7,8-tetrahydropterin.
CBR1 controls production of 6-lactoyl-5,6,7,8-tetrahydropterin, Sepiapterin.
DHFR controls production of 7,8-dihydroneopterin.
Each of GCH1, GCHFR controls production of 2,5-diamino-6-ribosylamino-4(3H)pyrimidinone 5'-triphosphate, 7,8-dihydroneopterin 3'-triphosphate, formic acid, nucleoside 5'-triphoshate(3-).
PTS controls production of dyspropterin [PMID 3536512, 7563095, 8137809, 8307017, 10531334, 10727395]; triphosphoric acid.
QDPR controls production of 7,8-dihydrobiopterin.
SPR controls production of 5,6,7,8-tetrahydrobiopterin [PMID 1883349, 10727395, 14729142]; 1-hydroxy-2-Oxopropyl tetrahydropterin, 6-lactoyl-5,6,7,8-tetrahydropterin, Sepiapterin.
water reacts with GTP.
Found in complexes with one another: GCH1, GCHFR.

Genes (8): AKR1B1, CBR1, DHFR, GCH1, GCHFR, PTS, QDPR, SPR
Small molecules (15): 1-hydroxy-2-Oxopropyl tetrahydropterin; 2,5-diamino-6-ribosylamino-4(3H)pyrimidinone 5'-triphosphate; 5,6,7,8-tetrahydrobiopterin; 6-lactoyl-5,6,7,8-tetrahydropterin; 7,8-dihydrobiopterin; 7,8-dihydroneopterin; 7,8-dihydroneopterin 3'-triphosphate; DNA containing guanine; GTP; Sepiapterin; dyspropterin; formic acid; nucleoside 5'-triphoshate(3-); triphosphoric acid; water

Pathway: DOPA-Responsive Dystonia